EC 5.6.1.3: plus-end-directed kinesin ATPase (BRENDA) (part 5 of 8)

IC50 (continued):
- 0.01 mM for (4aS,10bS)-9-(tert-butyl)-5-(3-chlorophenyl)-3,4,4a,5,6,10b-hexahydro-2H-pyrano[3,2-c]quinoline (above 0.01 mM, pH and temperature not specified in the publication); Homo sapiens [Schiemann 2010]
- 0.01 mM for (4aS,5R,10bS)-5-phenyl-3,4,4a,5,6,10b-hexahydro-2H-pyrano[3,2-c]quinoline (above 0.01 mM, pH and temperature not specified in the publication); Homo sapiens [Schiemann 2010]
- 0.01 mM for (4aS,5R,10bS)-5-phenyl-3,4,4a,5,6,10b-hexahydro-2H-pyrano[3,2-c]quinoline-9-carbonitrile (above 0.01 mM, pH and temperature not specified in the publication); Homo sapiens [Schiemann 2010]
- 0.01 mM for (4aS,5R,10bS)-5-phenyl-3,4,4a,5,6,10b-hexahydro-2H-pyrano[3,2-c]quinoline-9-carboxylic acid (above 0.01 mM, pH and temperature not specified in the publication); Homo sapiens [Schiemann 2010]
- 0.01 mM for (4aS,5R,10bS)-7,9-dimethyl-5-phenyl-3,4,4a,5,6,10b-hexahydro-2H-pyrano[3,2-c]quinoline (above 0.01 mM, pH and temperature not specified in the publication); Homo sapiens [Schiemann 2010]
- 0.01 mM for (4aS,5R,10bS)-8,10-dimethyl-5-phenyl-3,4,4a,5,6,10b-hexahydro-2H-pyrano[3,2-c]quinoline (above 0.01 mM, pH and temperature not specified in the publication); Homo sapiens [Schiemann 2010]
- 0.01 mM for (4aS,5R,10bS)-8-(tert-butyl)-5-phenyl-3,4,4a,5,6,10b-hexahydro-2H-pyrano[3,2-c]quinoline (above 0.01 mM, pH and temperature not specified in the publication); Homo sapiens [Schiemann 2010]
- 0.01 mM for (4aS,5R,10bS)-9-(tert-butyl)-5-(1H-imidazol-2-yl)-3,4,4a,5,6,10b-hexahydro-2H-pyrano[3,2-c]quinoline (above 0.01 mM, pH and temperature not specified in the publication); Homo sapiens [Schiemann 2010]
- 0.01 mM for (4aS,5R,10bS)-9-(tert-butyl)-5-(3-fluoro-4-methoxyphenyl)-3,4,4a,5,6,10b-hexahydro-2H-pyrano[3,2-c]quinoline (above 0.01 mM, pH and temperature not specified in the publication); Homo sapiens [Schiemann 2010]
- 0.01 mM for (4aS,5S,10bS)-9-(tert-butyl)-5-cyclohexyl-3,4,4a,5,6,10b-hexahydro-2H-pyrano[3,2-c]quinoline (above 0.01 mM, pH and temperature not specified in the publication); Homo sapiens [Schiemann 2010]
- 0.01 mM for 1-(4-((4aS,5R,10bS)-9-(tert-butyl)-3,4,4a,5,6,10b-hexahydro-2H-pyrano[3,2-c]quinolin-5-yl)phenyl)ethanone (above 0.01 mM, pH and temperature not specified in the publication); Homo sapiens [Schiemann 2010]
- 0.01 mM for 2-((4aS,5R,10bS)-5-phenyl-3,4,4a,5,6,10b-hexahydro-2H-pyrano[3,2-c]quinolin-9-yl)ethanol (pH and temperature not specified in the publication); Homo sapiens [Schiemann 2010]
- 0.01 mM for 4-((4aS,5S,10bS)-9-(tert-butyl)-3,4,4a,5,6,10b-hexahydro-2H-pyrano[3,2-c]quinolin-5-yl)butan-1-ol (above 0.01 mM, pH and temperature not specified in the publication); Homo sapiens [Schiemann 2010]
- 0.01 mM for N-(4-((4aS,5R,10bS)-9-(tert-butyl)-3,4,4a,5,6,10b-hexahydro-2H-pyrano[3,2-c]quinolin-5-yl)phenyl)acetamide (above 0.01 mM, pH and temperature not specified in the publication); Homo sapiens [Schiemann 2010]
- 0.0102 mM for 1-(benzenesulfonyl)-2,4-dinitrobenzene (pH and temperature not specified in the publication); Homo sapiens [Braun 2015]
- 0.0103 mM for 1-(benzenesulfonyl)-2-nitro-4-(trifluoromethyl)benzene (pH and temperature not specified in the publication); Homo sapiens [Braun 2015]
- 0.011 mM for 3-amino-1-(1-(3-methoxyphenyl)-6-methyl-3,4-dihydro-1H-pyrido[3,4-b]indol-2(9H)-yl)propan-1-one (pH and temperature not specified in the publication); Homo sapiens [Barsanti 2010]
- 0.0115 mM for 2-[2-(acetylsulfanyl)ethoxy]ethyl 4-(3-hydroxyphenyl)-6-methyl-2-thioxo-1,2,3,4-tetrahydropyrimidine-5-carboxylate (22°C, inhibition of microtubule-stimulated ATPase activity); Homo sapiens [Klein 2007]
- 0.0123 mM for ethyl 4-(3-hydroxyphenyl)-6-methyl-2-thioxo-1,2,3,4-tetrahydropyrimidine-5-carboxylate (22°C, inhibition of microtubule-stimulated ATPase activity); Homo sapiens [Klein 2007]
- 0.01584 mM for (2R)-2-amino-3-[(1,1,3-triphenylpropyl)sulfanyl]propanoic acid (inhibition of basal ATPase activity, pH not specified in the publication, 25°C); Homo sapiens [Abualhasan 2012]
- 0.025 mM for 3-amino-1-(1-(3-hydroxyphenyl)-6-isopropyl-3,4-dihydro-1H-pyrido[3,4-b]indol-2(9H)-yl)propan-1-one (above 0.025 mM, pH and temperature not specified in the publication); Homo sapiens [Barsanti 2010]
- 0.025 mM for 5-(2-(3-aminopropanoyl)-6-methyl-2,3,4,9-tetrahydro-1H-pyrido[3,4-b]indol-1-yl)benzo[d]oxazol-2(3H)-one (above 0.025 mM, pH and temperature not specified in the publication); Homo sapiens [Barsanti 2010]
- 0.025 mM for N-(3-(2-(3-aminopropanoyl)-6-methyl-2,3,4,9-tetrahydro-1H-pyrido[3,4-b]indol-1-yl)phenyl)methanesulfonamide (above 0.025 mM, pH and temperature not specified in the publication); Homo sapiens [Barsanti 2010]
- 0.0415 mM for 2-(2,4-difluorophenyl)-9-(3,4-dimethylphenyl)-8-oxo-8,9-dihydro-7H-purine-6-carboxamide (inhibition of basal ATPase activity, pH 6.9, 25°C); Homo sapiens [Nagarajan 2012]
- 0.05 mM for ethyl 4-[3-(acetyloxy)phenyl]-6-methyl-2-thioxo-1,2,3,4-tetrahydropyrimidine-5-carboxylate (cell-based assay on monoastral spindles); Homo sapiens [Klein 2007]
- 0.0513 mM for ethyl 4-(3-hydroxyphenyl)-6-methyl-2-thioxo-1,2,3,4-tetrahydropyrimidine-5-carboxylate (cell-based assay on monoastral spindles); Homo sapiens [Klein 2007]
- 0.0625 mM for ethyl 3-acetyl-4-[3-(acetyloxy)phenyl]-6-methyl-2-thioxo-1,2,3,4-tetrahydropyrimidine-5-carboxylate (cell-based assay on monoastral spindles); Homo sapiens [Klein 2007]
- 0.0791 mM for 4-[[3-(methoxycarbonyl)-2-methyl-5a,9a-dihydronaphtho[1,2-b]furan-5-yl]sulfamoyl]benzoic acid (inhibition of basal ATPase activity, pH 6.9, 25°C); Homo sapiens [Nagarajan 2012]

KM:
- Michaelis-Menten kinetics, and steady-state ATPase activities of three types of chimeric construct, overview; Mus musculus [Chang 2013]
- microtubule-activated ATPase kinetics of wild-type and mutant enzymes; Mus musculus [DeBerg 2013]
- modeling reveals allosterically coupled motions driving the APO to ATP transition of ATPase states, binding free energy analysis; Homo sapiens [Chakraborty 2015]
- overview, comparison of the kinetic parameters of monomeric and dimeric NcKin3; Neurospora crassa [Adio 2009b]
- steady state and transient kinetics studies of fluorescence-labeled W127C mutant; Homo sapiens [Muretta 2013]
- the kinetic analysis suggests futile ATP hydrolysis cycles, because a representative monomer shows a faster ATP turnover than the dimer while supporting slower motility. The K0.5MT (microtubule) is 70fold lower, the microtubule-bound portion of the kinetic cycle 8fold longer and the microtubule detachment rate almost 15fold slower than the dimer; Neurospora crassa [Adio 2009b]
- 0.000047 mM for ATP (pH 6.8, 25°C, tubuline-stimulated recombinant Kif2C functional domain mutant DSK); Homo sapiens [Wang 2015]
- 0.000058 mM for ATP (pH 6.8, 25°C, tubuline-stimulated recombinant Kif2C functional domain mutant DVK); Homo sapiens [Wang 2015]
- 0.00008 mM for ATP (pH 6.8, 25°C, tubulin-stimulated recombinant Kif2C functional domain wild-type); Homo sapiens [Wang 2015]
- 0.00018 mM for ATP (pH 6.8, 25°C, tubulin-stimulated recombinant Kif2C functional domain mutant L2); Homo sapiens [Wang 2015]
- 0.0004 mM for methylanthraniloyl-ATP (pH 6.9, 25°C); Homo sapiens [Friel 2011]
- 0.00045 mM for ATP (mutant C330/C4 + NEM); Homo sapiens [Tomishige 2000]
- 0.00057 mM for ATP (mutant C330/C4); Homo sapiens [Tomishige 2000]
- 0.0006 mM for ATP (pH 6.8, 25°C, microtubule-stimulated recombinant Kif2C functional domain mutant DSK); Homo sapiens [Wang 2015]
- 0.00062 mM for ATP (mutant C334/C222); Homo sapiens [Tomishige 2000]
- 0.00062 mM for ATP (pH 6.8, 25°C, tubulin-vinblastine-stimulated recombinant Kif2C functional domain mutant L2); Homo sapiens [Wang 2015]
- 0.00084 mM for ATP (mutant C334); Homo sapiens [Tomishige 2000]
- 0.00101 mM for ATP (wild-type); Homo sapiens [Tomishige 2000]
- 0.00105 mM for ATP (pH 6.8, 25°C, microtubule-stimulated recombinant Kif2C functional domain mutant DVK); Homo sapiens [Wang 2015]
- 0.00119 mM for ATP (mutant C337/C344); Homo sapiens [Tomishige 2000]
- 0.0012 mM for ATP (mutant C337); Homo sapiens [Tomishige 2000]
- 0.00124 mM for ATP (mutant C334 + DTNB); Homo sapiens [Tomishige 2000]
- 0.00127 mM for ATP (wild-type + DTNB); Homo sapiens [Tomishige 2000]
- 0.0013 mM for ATP (pH 6.8, 25°C, microtubule-stimulated recombinant Kif2C functional domain mutant L2); Homo sapiens [Wang 2015]
- 0.00151 mM for ATP (mutant C334/C222 + NEM, mutant C337/C344 + DTNB); Homo sapiens [Tomishige 2000]
- 0.00159 mM for ATP (mutant C337 + DTNB); Homo sapiens [Tomishige 2000]
- 0.00235 mM for ATP (mutant C330/C4 + DTNB); Homo sapiens [Tomishige 2000]
- 0.00236 mM for ATP (mutant C334/C222 + DTNB); Homo sapiens [Tomishige 2000]
- 0.00388 mM for ATP (pH 6.8, 25°C, tubulin-vinblastine-stimulated recombinant Kif2C functional domain wild-type); Homo sapiens [Wang 2015]
- 0.004 mM for ATP (in 12.5 mM ACES-KOH, 25 mM potassium acetate, 5 mM MgCl2, 0.5 M EGTA, pH 6.8, at 22°C); Neurospora crassa [Adio 2009a]
- 0.00634 mM for ATP (wild-type KIF4 enzyme, pH and temperature not specified in the publication); Mus musculus [Chang 2013]
- 0.007 mM for ATP (monomeric kinesin Eg5); Homo sapiens [Cochran 2006]
- 0.0079 mM for ATP (dimeric Eg5-513); Homo sapiens [Krzysiak 2006]
- 0.0134 mM for ATP (+/-0.0006 mM, Vmax: 575 nmol/s, pH and temperature not specified in the publication); Homo sapiens [Verbrugge 2009]
- 0.014 mM for ATP (in the presence of microtubules); Homo sapiens [Luo 2008]
- 0.019 mM for ATP (25°C, pH 7.2, Eg5-437); Homo sapiens [Cochran 2004]
- 0.025 mM for ATP (25°C, pH 7.2, Eg5-367); Homo sapiens [Cochran 2004]
- 0.03 mM for ATP (in the absence of microtubules); Homo sapiens [Luo 2008]
- 0.032 mM for Alexa Fluor 647 ATP (+/-0.022 mM, Vmax: 247 nmol/s, pH and temperature not specified in the publication. The fluorescent ATP analog can fuel kinesin-1'S processsive motion and is a suitable substrate analog, but it alters the motor's kinetic parameters); Homo sapiens [Verbrugge 2009]
- 0.035 mM for ATP (recombinant wild-type K888, pH and temperature not specified in the publication); Mus musculus [DeBerg 2013]
- 0.044 mM for ATP (recombinant K888 mutants S175A and S175D, pH and temperature not specified in the publication); Mus musculus [DeBerg 2013]
- 0.079 mM for ATP (pH and temperature not specified in the publication); Drosophila melanogaster [Tao 2016]
- 0.09 mM for ATP; Schizosaccharomyces pombe [Grissom 2009]
- 0.12 mM for ATP (22-25°C, pH 7.2); Drosophila melanogaster [Farrell 2002]
- 103 mM for ATP (in the presence of microtubules, with 0.03 mM kinesin spindle protein activator-1); Homo sapiens [Luo 2008]
- 46 mM for ATP (in the absence of microtubules with 0.05 mM kinesin spindle protein activator-1); Homo sapiens [Luo 2008]

kcat:
- in presence of microtubule the ATP hydrolysis is activated 3fold to 4fold compared to kcat, 125 vs. 34 s-1, while phosphate release is approximately equally fast: 29 s-1; Neurospora crassa [Adio 2009b]
- steady state ATPase parameters, kcat values and gliding velocities of truncated NcKin3 constructs; Neurospora crassa [Adio 2009b]
- 0.0009 s-1 for methylanthraniloyl-ATP (basal activity, in absence of tubulin or microtubles, pH 6.9, 25°C); Homo sapiens [Friel 2011]
- 0.00095 s-1 for ATP (basal activity, in absence of tubulin or microtubles, pH 6.9, 25°C); Homo sapiens [Friel 2011]
- 0.004 s-1 for ATP (mutant A247C, pH 6.7, 25°C); Mus musculus [Yamada 2007]
- 0.005 s-1 for ATP (mutant G272C, pH 6.7, 25°C); Mus musculus [Yamada 2007]
- 0.014 s-1 for ATP (mutant A252C, pH 6.7, 25°C); Mus musculus [Yamada 2007]
- 0.021 s-1 for ATP (mutant L249C, pH 6.7, 25°C); Mus musculus [Yamada 2007]
- 0.023 s-1 for ATP (mutant S275C, pH 6.7, 25°C); Mus musculus [Yamada 2007]
- 0.023 s-1 for ATP (wild-type, pH 6.7, 25°C); Mus musculus [Yamada 2007]
- 0.069 s-1 for ATP (pH 6.8, 25°C, tubulin-vinblastine-stimulated recombinant Kif2C functional domain mutant L2); Homo sapiens [Wang 2015]
- 0.079 s-1 for ATP (pH 6.8, 25°C, tubuline-stimulated recombinant Kif2C functional domain mutant DSK); Homo sapiens [Wang 2015]
- 0.1 s-1 for ATP (pH 6.8, 25°C, tubuline-stimulated recombinant Kif2C functional domain mutant DVK); Homo sapiens [Wang 2015]
- 0.117 s-1 for ATP (pH 6.8, 25°C, tubulin-stimulated recombinant Kif2C functional domain mutant L2); Homo sapiens [Wang 2015]
- 0.123 s-1 for ATP (in presence of unpolymerized tubulin, pH 6.9, 25°C); Homo sapiens [Friel 2011]
- 0.152 s-1 for ATP (pH 6.8, 25°C, tubulin-stimulated recombinant Kif2C functional domain wild-type); Homo sapiens [Wang 2015]
- 0.18 s-1 for ATP (pH 6.8, 25°C, microtubule-stimulated recombinant Kif2C functional domain mutant DSK); Homo sapiens [Wang 2015]
- 0.2 s-1 for ATP (in the absence of microtubules); Homo sapiens [Luo 2008]
- 0.21 s-1 for ATP (pH 6.8, 25°C, microtubule-stimulated recombinant Kif2C functional domain mutant L2); Homo sapiens [Wang 2015]
- 0.48 s-1 for ATP (dimeric Eg5-513); Homo sapiens [Krzysiak 2006]
- 0.62 s-1 for ATP (pH 6.8, 25°C, tubulin-vinblastine-stimulated recombinant Kif2C functional domain wild-type); Homo sapiens [Wang 2015]
- 0.97 s-1 for ATP (pH 6.8, 25°C, microtubule-stimulated recombinant Kif2C functional domain mutant DVK); Homo sapiens [Wang 2015]
- 1.4 s-1 for ATP (in the absence of microtubules with 0.05 mM kinesin spindle protein activator-1); Homo sapiens [Luo 2008]
- 13 s-1 for ATP (in the presence of microtubules); Homo sapiens [Luo 2008]
- 144 s-1 for ATP (full-length protein, 22°C, pH 6.8); Dictyostelium discoideum [Roehlk 2008]
- 17.6 s-1 for ATP (in presence of mutant microtubles alpha-E416A, pH 6.8, 25°C); Homo sapiens [Uchimura 2010]
- 18 s-1 for ATP (in presence of mutant microtubles alpha-E418A, pH 6.8, 25°C); Homo sapiens [Uchimura 2010]
- 2.4 s-1 for ATP; Schizosaccharomyces pombe [Grissom 2009]
- 2.9 s-1 for ATP (25°C, pH 7.2, Eg5-437); Homo sapiens [Cochran 2004]
- 20-25 s-1 for ATP (22-25°C, pH 7.2, kinesin-microtubules complex); Drosophila melanogaster [Farrell 2002]
- 20.7 s-1 for ATP (in presence of mutant microtubles alpha-E421A, pH 6.8, 25°C); Homo sapiens [Uchimura 2010]
- 22 s-1 for ATP (in presence of wild type microtubles, pH 6.8, 25°C); Homo sapiens [Uchimura 2010]
- 23.2 s-1 for ATP (in 12.5 mM ACES-KOH, 25 mM potassium acetate, 5 mM MgCl2, 0.5 M EGTA, pH 6.8, at 22°C); Neurospora crassa [Adio 2009a]
- 25.9 s-1 for ATP (in presence of mutant microtubles beta-D417A, pH 6.8, 25°C); Homo sapiens [Uchimura 2010]
- 26.7 s-1 for ATP (in presence of mutant microtubles beta-E410A, pH 6.8, 25°C); Homo sapiens [Uchimura 2010]
- 29 s-1 for phosphate (in presence of microtubule the ATP hydrolysis is activated 3fold to 4fold compared to kcat, 125 vs. 34 s-1, while phosphate release is approximately equally fast: 29 s-1, pH and temperature not specified in the publication); Neurospora crassa [Adio 2009b]
- 34 s-1 for ADP (in presence of microtubule the ATP hydrolysis is activated 3fold to 4fold compared to kcat, 125 vs. 34 s-1, while phosphate release is approximately equally fast: 29 s-1, pH and temperature not specified in the publication); Neurospora crassa [Adio 2009b]
- 4.4 s-1 for ATP (in the presence of microtubules, with 0.03 mM kinesin spindle protein activator-1); Homo sapiens [Luo 2008]
- 4.5 s-1 for ATP (in presence of mutant microtubles alpha-E415A, pH 6.8, 25°C); Homo sapiens [Uchimura 2010]
- 4.97 s-1 for ATP (in presence of microtubles, pH 6.9, 25°C); Homo sapiens [Friel 2011]
- 42.1 s-1 for ATP (wild-type KIF4 enzyme, pH and temperature not specified in the publication); Mus musculus [Chang 2013]
- 45.9 s-1 for ATP (truncated protein Kif3-342, 22°C, pH 6.8); Dictyostelium discoideum [Roehlk 2008]
- 5.4 s-1 for ATP; Homo sapiens [Cochran 2006]
- 5.5 s-1 for ATP (25°C, pH 7.2, Eg5-367); Homo sapiens [Cochran 2004]
- 60.5 s-1 for ATP (truncated protein Kif3-592, 22°C, pH 6.8); Dictyostelium discoideum [Roehlk 2008]

Specific activity:
- 1.19 mol phosphate/kinesin mol/min in the absence of microtubles, 90.6 mol phosphate/kinesin mol/min in the presence of microtubles, Vmax/2 at 0.0037 mM microtubles, pH 7.5, 25°C; Oryza sativa Japonica Group [Umezu 2011]
- the enzyme activity is proportional to the amount of microtubules. The motor domain with the stalk region shows higher enzyme activity than the motor domain alone in the presence of 0.04 mg of microtubules, suggesting that BC12 has microtubule-dependent ATPase activity and that the neck linker is critial for this activity; Oryza sativa Japonica Group [Zhang 2010]
- 11.67 µmol/min/mg; Dictyostelium discoideum [Pollock 1999]

Function:
- analysis of the molecular mechanism responsible for regulating the motor activity of kinesins, it plays an essential role in centrosome separation and bipolar mitotic spindle formation during the early stage of mitosis; Homo sapiens [Yokoyama 2015]
- atomic models for no-nucleotide and ATP states of the monomeric kinesin motor domain on microtubules from cryo-electronmicrosopy reconstructions at 5-6 A resolution, overview. Microtubule attachment, mediated by a universally conserved linchpin residue in kinesin (N255), triggers a clamshell opening of the nucleotide cleft and accompanying release of ADP, modeling of crystal structures of ADP-bound enzyme and mechanism. Binding of ATP re-closes the cleft in a manner that tightly couples to translocation of cargo, via kinesin's neck linker element. These structural transitions are reminiscent of the analogous nucleotide-exchange steps in the myosin and F1-ATPase motors and inform how the two heads of a kinesin dimer gate each other to promote coordinated stepping along microtubules. Kinesin-1 dimerizes via an extended stalk domain that forms a coiled coil, so that the two catalytic motor domains are situated at one end of the coiled-coil, while cargo-binding domains are found at the opposite end. During active motility, the dimerized motor domains take alternating, eight nanometer steps toward the microtubule plus end, tracking along single protofilaments; Homo sapiens [Shang 2014]
- enzyme TbKIN-D possesses an N-terminal motor domain and three coiled-coil motifs in the C-terminus. Although the microtubule-binding motif in the motor domain of TbKIN-D is conserved, the putative nucleotide-binding motif lacks the well-conserved lysine residue in the P-loop and two additional conserved motifs, SSRSH (switch I) and DLAGSE (switch II); Trypanosoma brucei [Hu 2012b]
- kinesin-13s have a clearly longer loop 2 that folds as a beta-hairpin with a conserved KVD motif at its tip. This KVD motif is necessary for microtubule depolymerization by kinesin-13s. Structural modeling of the Kif2C motor domain in its ATP state in complex with tubulin, overview. The beta-hairpin structure of loop 2 is conserved but shortened. In the mutant, as in the wild type protein, the hairpin that displays the KVD motif interacts similarly with the neck helix, but the KVD motif contacts neither the rest of the motor domain nor the neck helix; Homo sapiens [Wang 2015]
- loop L5, the longest in the mitotic kinesin Eg5, assumes three distinct orientations during the ATPase cycle of the mitotic kinesin Eg5, L5 is in a dynamic equilibrium of three conformations whose relative proportions shift during the ATPase cycle. Loop L5 shapes the enzymology of kinesin motors to meet specific physiologic roles; Homo sapiens [Muretta 2013]
- molecular dynamics simulation and atomic details of the structural dynamics and energetics of three major ATPase states (ADP, APO, and ATP state) of a human kinesin-1 monomer in complex with a tubulin dimer; Homo sapiens [Chakraborty 2015]
- residue 175 does not fall within the microtubule-binding domain or the ATP-binding domain of kinesin; Homo sapiens [DeBerg 2013]
- residue 175 does not fall within the microtubule-binding domain or the ATPbinding domain of kinesin; Mus musculus [DeBerg 2013]
- tubulin and ATP binding structure analysis, sequential docking of the neck linker induced by ATP binding (isomerization), modeling. Backdoor formation stabilizes the two switch regions and induces full docking of the neck linker through a conformational change to switch II, affecting the conformation of loops L11-alpha4-L12-alpha5-L13 in switch II. Overall architecture of the KIF4 motor domain and structure-function relationship, overview; Mus musculus [Chang 2013]
- evolution (conventional kinesin is the founding member of a superfamily of molecular motors that use the energy of ATP hydrolysis to transport cargo along microtubules, serving essential roles in a wide variety of cellular processes, most notably mitosis and neuronal transport); Homo sapiens [Shang 2014]
- evolution (the enzyme KIF4 belongs to the kinesin superfamily); Mus musculus [Chang 2013]
- evolution (the enzyme belongs to the kinesin superfamily); Homo sapiens [Wang 2015]
- evolution (the enzyme is a member of the kinesin-5 family); Homo sapiens [Yokoyama 2015]
- evolution (the enzyme is a mmember of the kinesin superfamily of molecular motors); Homo sapiens [Muretta 2013]
- malfunction (cell division rate is reduced, cell-cycle progression is delayed and multinucleate cells are observed in an enzyme mutant. Reduction of ATPase activity in the enzyme inhibits cell division and organ development); Oryza sativa Japonica Group [Fang 2018]
- malfunction (depletion of TbKIN-D disrupts cell morphology, resulting in elongation of the posterior of the cell, which is filled with newly assembled microtubules. RNAi of TbKIN-D impairs organelle segregation and leads to severe growth inhibition and cell death, TbKIN-D deficiency significantly interferes with cytoskeletal microtubules, phenotype); Trypanosoma brucei [Hu 2012b]
- malfunction (disruptions in microtubule motor transport are associated with a variety of neurodegenerative diseases. Phosphorylation at serine 175/176 via c-Jun N-terminal kinase-3 is associated with Huntington disease and spinal and bulbar muscular atrophy); Homo sapiens [DeBerg 2013]
- malfunction (disruptions in microtubule motor transport are associated with a variety of neurodegenerative diseases. Phosphorylation at serine 175/176 via c-Jun N-terminal kinase-3 is associated with Huntington disease and spinal and bulbar muscular atrophy. The ATPase, microtubule-binding affinity, and processivity are unchanged between a phosphomimetic S175D and a nonphosphorylatable S175A construct of kinesin. Placement of negative charge at Ser175, through phosphorylation or mutation, leads to a lower stall force and decreased velocity, addition of a negative charge at Ser175 favors the autoinhibited conformation of kinesin); Mus musculus [DeBerg 2013]
- malfunction (inhibition of Eg5 causes cell cycle arrest in mitosis with the irregular formation of monopolar spindles and subsequent apoptotic cell death); Homo sapiens [Yokoyama 2015]
- metabolism (a bias that favors motion toward the minus-end of microtubules might be used to tune transport in healthy cells when properly regulated but contribute to a disease state when misregulated); Mus musculus [DeBerg 2013]
- physiological function (BC12 functions as a dual-targeting kinesin protein and is implicated in cell-cycle progression, cellulose microfibril deposition and wall composition in the monocot plant rice. Perturbation of BC12 produces defects in cell number/plant height and mechanical properties. BC12 has a conserved ATPase-driven motor domain that is required for bindung to and moving along the microtubules); Oryza sativa Japonica Group [Zhang 2010]
- physiological function (Kif18A regulates spindle microtubules through its dual functionality (plus-end-directed and minus-end-directed), with microtubule-based stepping and regulation of microtubule dynamics); Homo sapiens [Locke 2017]
- physiological function (cytokinesis, maintenance of cell morphology); Trypanosoma brucei [Hu 2012a]
- physiological function (does not localize to the kinetochore region in the absence of kinetochore microtubules, strongly accumulates at the plus-end of kinetochore spindle microtubules during metaphase); Homo sapiens [Masuda 2011]
- physiological function (interacts with the mitochondrial outer membrane protein VDAC3 (voltage-dependent anion channel 3), regulates respiration during seed germination at low temperature); Arabidopsis thaliana [Yang 2011]
- physiological function (kinesin Eg5 is a member of the kinesin family of proteins, which hydrolyze ATP as they migrate along microtubules); Homo sapiens [Barsanti 2010]
- physiological function (kinesin spindle protein, i.e. Eg5 or KIF11, is a mitotic spindle motor protein); Homo sapiens [Yokoyama 2015]
- physiological function (kinesin superfamily proteins are microtubule-based molecular motors driven by the energy derived from the hydrolysis of ATP. The ATP binding step is crucial both for the power stroke to produce motility and for the inter-domain regulation of ATPase activity to guarantee the processive movement of dimeric kinesin superfamily proteins. The binding of KIF4 to the microtubule may affect the interaction within the tubulin dimer by increasing or decreasing the curvature of the intra-tubulin dimer interface with some twist, molecular mechanism by which KIF4 inhibits microtubule dynamics); Mus musculus [Chang 2013]
- physiological function (kinesin-1 motor proteins move along microtubules in reptitive steps of 8 nm at the expense of ATP); Homo sapiens [Verbrugge 2009]
- physiological function (microtubule-based transport by the kinesin motors, powered by ATP hydrolysis, is essential for a wide range of vital processes in eukaryotes); Homo sapiens [Shang 2014]
- physiological function (microtubules are a vital part of the cytoskeleton of eukaryotic cells and are involved in various cellular processes. The cytoskeleton of Trypanosoma brucei is characterized by an array of subpellicular microtubules and is essential for maintenance of cell shape and polarity, the orphan kinesin TbKIN-D in trypanosomes cooperates with a kinetoplastid-specific kinesin to maintain cell morphology by regulating subpellicular microtubules. The orphan kinesin TbKIN-D regulates the organization of subpellicular microtubules and is required for maintaining cell morphology, and TbKIN-D possesses in vitro ATPase activity and associates with cytoskeletal microtubules. Enzyme TbKIN-D is essential for cell proliferation and viability); Trypanosoma brucei [Hu 2012b]
- physiological function (the enzyme has a critical role during the metaphase-anaphase transition and cytokinesis); Mus musculus, Homo sapiens [Atherton 2017]
- physiological function (the interaction of the kinesin-13 Kif2C KVD motif with tubulin is essential. The interaction of the KVD motif quantitatively determines the activities of Kif2C); Homo sapiens [Wang 2015]
- physiological function (the microtubule-dependent ATPase activity of the enzyme is indispensable in regulating normal cell division and organ development); Oryza sativa Japonica Group [Fang 2018]
- physiological function (the motor domain of kinesin-1 play a role in impaired fast axonal transport. When cargo is transported by both dynein and phosphorylated kinesin, a common occurrence in the cell, there may be a bias that favors motion toward the minus-end of microtubules); Mus musculus [DeBerg 2013]
- physiological function (the motor domain of kinesin-1 play a role in impaired fast axonal transport. When cargo is transported by both dynein and phosphorylated kinesin, a common occurrence in the cell, there may be a bias that favors motion toward the minus-end of microtubules, cf. EC 3.6.4.5); Homo sapiens [DeBerg 2013]

References:
[Pollock 1999] Pollock, N.; de Hostos, E.L.; Turck, C.W.; Vale, R.D. Reconstitution of membrane transport powered by a novel dimeric kinesin motor of the Unc104/KIF1A family purified from Dictyostelium (1999), J. Cell Biol., 147, 493-506.
[Tomishige 2000] Tomishige, M.; Vale, R.D. Controlling kinesin by reversible disulfide cross-linking. Identifying the motility-producing conformational change (2000), J. Cell Biol., 151, 1081-1092.
[Farrell 2002] Farrell, C.M.; Mackey, A.T.; Klumpp, L.M.; Gilbert, S.P. The role of ATP hydrolysis for kinesin processivity (2002), J. Biol. Chem., 277, 17079-17087.
[Cochran 2004] Cochran, J.C.; Sontag, C.A.; Maliga, Z.; Kapoor, T.M.; Correia, J.J.; Gilbert, S.P. Mechanistic analysis of the mitotic kinesin Eg5 (2004), J. Biol. Chem., 279, 38861-38870.
[Cochran 2006] Cochran, J.C.; Krzysiak, T.C.; Gilbert, S.P. Pathway of ATP hydrolysis by monomeric kinesin Eg5 (2006), Biochemistry, 45, 12334-12344.
[Krzysiak 2006] Krzysiak, T.C.; Wendt, T.; Sproul, L.R.; Tittmann, P.; Gross, H.; Gilbert, S.P.; Hoenger, A. A structural model for monastrol inhibition of dimeric kinesin Eg5 (2006), EMBO J., 25, 2263-2273.
[Klein 2007] Klein, E.; DeBonis, S.; Thiede, B.; Skoufias, D.A.; Kozielski, F.; Lebeau, L. New chemical tools for investigating human mitotic kinesin Eg5 (2007), Bioorg. Med. Chem., 15, 6474-6488.
[Roehlk 2008] Roehlk, C.; Rohlfs, M.; Leier, S.; Schliwa, M.; Liu, X.; Parsch, J.; Woehlke, G. Properties of the Kinesin-1 motor DdKif3 from Dictyostelium discoideum (2008), Eur. J. Cell Biol., 87, 237-249.
[Luo 2008] Luo, L.; Carson, J.D.; Molnar, K.S.; Tuske, S.J.; Coales, S.J.; Hamuro, Y.; Sung, C.M.; Sudakin, V.; Auger, K.R.; Dhanak, D.; Jackson, J.R.; Huang, P.S.; Tummino, P.J.; Copeland, R.A. Conformation-dependent ligand regulation of ATP hydrolysis by human KSP - activation of basal hydrolysis and inhibition of microtubule-stimulated hydrolysis by a single, small molecule modulator (2008), J. Am. Chem. Soc., 130, 7584-7591.
[Yamada 2007] Yamada, M.D.; Nakajima, Y.; Maeda, H.; Maruta, S. Photocontrol of kinesin ATPase activity using an azobenzene derivative (2007), J. Biochem., 142, 691-698.
[Grissom 2009] Grissom, P.M.; Fiedler, T.; Grishchuk, E.L.; Nicastro, D.; West, R.R.; McIntosh, J.R. Kinesin-8 from fission yeast: a heterodimeric, plus-end-directed motor that can couple microtubule depolymerization to cargo movement (2009), Mol. Biol. Cell, 20, 963-972.
[Adio 2009a] Adio, S.; Jaud, J.; Ebbing, B.; Rief, M.; Woehlke, G. Dissection of kinesins processivity (2009), PLoS ONE, 4, e4612.
[Schiemann 2010] Schiemann, K.; Finsinger, D.; Zenke, F.; Amendt, C.; Knoechel, T.; Bruge, D.; Buchstaller, H.P.; Emde, U.; Staehle, W.; Anzali, S. The discovery and optimization of hexahydro-2H-pyrano[3,2-c]quinolines (HHPQs) as potent and selective inhibitors of the mitotic kinesin-5 (2010), Bioorg. Med. Chem. Lett., 20, 1491-1495.
[Barsanti 2010] Barsanti, P.A.; Wang, W.; Ni, Z.J.; Duhl, D.; Brammeier, N.; Martin, E.; Bussiere, D.; Walter, A.O. The discovery of tetrahydro-beta-carbolines as inhibitors of the kinesin Eg5 (2010), Bioorg. Med. Chem. Lett., 20, 157-160.
[Verbrugge 2009] Verbrugge, S.; Lechner, B.; Woehlke, G.; Peterman, E.J. Alternating-site mechanism of kinesin-1 characterized by single-molecule FRET using fluorescent ATP analogues (2009), Biophys. J., 97, 173-182.
[Adio 2009b] Adio, S.; Woehlke, G. Properties of the kinesin-3 NcKin3 motor domain and implications for neck function (2009), FEBS J., 276, 3641-3655.
[Zhang 2010] Zhang, M.; Zhang, B.; Qian, Q.; Yu, Y.; Li, R.; Zhang, J.; Liu, X.; Zeng, D.; Li, J.; Zhou, Y. Brittle Culm 12, a dual-targeting kinesin-4 protein, controls cell-cycle progression and wall properties in rice (2010), Plant J., 63, 312-328.
[Masuda 2011] Masuda, N.; Shimodaira, T.; Shiu, S.J.; Tokai-Nishizumi, N.; Yamamoto, T.; Ohsugi, M. Microtubule stabilization triggers the plus-end accumulation of Kif18A/kinesin-8 (2011), Cell Struct. Funct., 36, 261-267.
[Uchimura 2010] Uchimura, S.; Oguchi, Y.; Hachikubo, Y.; Ishiwata, S.; Muto, E. Key residues on microtubule responsible for activation of kinesin ATPase (2010), EMBO J., 29, 1167-1175.
[Friel 2011] Friel, C.T.; Howard, J. The kinesin-13 MCAK has an unconventional ATPase cycle adapted for microtubule depolymerization (2011), EMBO J., 30, 3928-3939.
[Abualhasan 2012] Abualhasan, M.; Good, J.; Wittayanarakul, K.; Anthony, N.; Berretta, G.; Rath, O.; Kozielski, F.; Sutcliffe, O.; MacKay, S. Doing the methylene shuffle - Further insights into the inhibition of mitotic kinesin Eg5 with S-trityl L-cysteine (2012), Eur. J. Med. Chem., 54, 483-498.
[Umezu 2011] Umezu, N.; Umeki, N.; Mitsui, T.; Kondo, K.; Maruta, S. Characterization of a novel rice kinesin O12 with a calponin homology domain (2011), J. Biochem., 149, 91-101.
[Nagarajan 2012] Nagarajan, S.; Skoufias, D.A.; Kozielski, F.; Pae, A.N. Receptor-ligand interaction-based virtual screening for novel Eg5/kinesin spindle protein inhibitors (2012), J. Med. Chem., 55, 2561-2573.
[Hu 2012a] Hu, L.; Hu, H.; Li, Z. A kinetoplastid-specific kinesin is required for cytokinesis and for maintenance of cell morphology in Trypanosoma brucei (2012), Mol. Microbiol., 83, 565-578.
[Yang 2011] Yang, X.Y.; Chen, Z.W.; Xu, T.; Qu, Z.; Pan, X.D.; Qin, X.H.; Ren, D.T.; Liu, G.Q. Arabidopsis kinesin KP1 specifically interacts with VDAC3, a mitochondrial protein, and regulates respiration during seed germination at low temperature (2011), Plant Cell, 23, 1093-1106.
[Yokoyama 2015] Yokoyama, H.; Sawada, J.; Katoh, S.; Matsuno, K.; Ogo, N.; Ishikawa, Y.; Hashimoto, H.; Fujii, S.; Asai, A. Structural basis of new allosteric inhibition in kinesin spindle protein Eg5 (2015), ACS Chem. Biol., 10, 1128-1136.
[Braun 2015] Braun, J.; Moeckel, M.M.; Strittmatter, T.; Marx, A.; Groth, U.; Mayer, T.U. Synthesis and biological evaluation of optimized inhibitors of the mitotic kinesin Kif18A (2015), ACS Chem. Biol., 10, 554-560.
[Chakraborty 2015] Chakraborty, S.; Zheng, W. Decrypting the structural, dynamic, and energetic basis of a monomeric kinesin interacting with a tubulin dimer in three ATPase states by all-atom molecular dynamics simulation (2015), Biochemistry, 54, 859-869.
[Shang 2014] Shang, Z.; Zhou, K.; Xu, C.; Csencsits, R.; Cochran, J.C.; Sindelar, C.V. High-resolution structures of kinesin on microtubules provide a basis for nucleotide-gated force-generation (2014), eLife, 3, e04686.
[DeBerg 2013] DeBerg, H.A.; Blehm, B.H.; Sheung, J.; Thompson, A.R.; Bookwalter, C.S.; Torabi, S.F.; Schroer, T.A.; Berger, C.L.; Lu, Y.; Trybus, K.M.; Selvin, P.R. Motor domain phosphorylation modulates kinesin-1 transport (2013), J. Biol. Chem., 288, 32612-32621.
[Muretta 2013] Muretta, J.M.; Behnke-Parks, W.M.; Major, J.; Petersen, K.J.; Goulet, A.; Moores, C.A.; Thomas, D.D.; Rosenfeld, S.S. Loop L5 assumes three distinct orientations during the ATPase cycle of the mitotic kinesin Eg5: a transient and time-resolved fluorescence study (2013), J. Biol. Chem., 288, 34839-34849.
[Wang 2015] Wang, W.; Shen, T.; Guerois, R.; Zhang, F.; Kuerban, H.; Lv, Y.; Gigant, B.; Knossow, M.; Wang, C. New insights into the coupling between microtubule depolymerization and ATP hydrolysis by kinesin-13 protein Kif2C (2015), J. Biol. Chem., 290, 18721-18731.
[Hu 2012b] Hu, H.; Hu, L.; Yu, Z.; Chasse, A.E.; Chu, F.; Li, Z. An orphan kinesin in trypanosomes cooperates with a kinetoplastid-specific kinesin to maintain cell morphology by regulating subpellicular microtubules (2012), J. Cell Sci., 125, 4126-4136.
[Chang 2013] Chang, Q.; Nitta, R.; Inoue, S.; Hirokawa, N. Structural basis for the ATP-induced isomerization of kinesin (2013), J. Mol. Biol., 425, 1869-1880.
[Atherton 2017] Atherton, J.; Yu, I.M.; Cook, A.; Muretta, J.M.; Joseph, A.; Major, J.; Sourigues, Y.; Clause, J.; Topf, M.; Rosenfeld, S.S.; Houdusse, A.; Moores, C.A. The divergent mitotic kinesin MKLP2 exhibits atypical structure and mechanochemistry (2017), eLife, 6, e27793 .
[Tao 2016] Tao, L.; Fasulo, B.; Warecki, B.; Sullivan, W. Tum/RacGAP functions as a switch activating the Pav/kinesin-6 motor (2016), Nat. Commun., 7, 11182 .
[Locke 2017] Locke, J.; Joseph, A.P.; Pena, A.; Moeckel, M.M.; Mayer, T.U.; Topf, M.; Moores, C.A. Structural basis of human kinesin-8 function and inhibition (2017), Proc. Natl. Acad. Sci. USA, 114, E9539-E9548 .
[Fang 2018] Fang, J.; Yuan, S.; Li, C.; Jiang, D.; Zhao, L.; Peng, L.; Zhao, J.; Zhang, W.; Li, X. Reduction of ATPase activity in the rice kinesin protein Stemless Dwarf1 inhibits cell division and organ development (2018), Plant J., 96, 620-634.